Pathway: lipoprotein biosynthesis (signal peptide cleavage)
Organism: Escherichia coli O157:H7

Class: Protein modification

Member: Lipoprotein signal peptidase, gene lspA (Z0031), UniProt Q8XA48, EC 3.4.23.36
  Release of signal peptides from bacterial membrane prolipoproteins. Hydrolyzes -Xaa-Yaa-Zaa-|-(S,diacylglyceryl)Cys-, in which Xaa is hydrophobic (preferably Leu), and Yaa (Ala or Ser) and Zaa (Gly or Ala) have small, neutral side chains.
  Location: Cell inner membrane; Multi-pass membrane protein
  Evidence for the pathway: by sequence model
